# Tylosin
KEGG drug group DG01436

Class:
- Antibacterial
- DG01551  Macrolide antibiotic
- DG01876  16-Membered ring macrolide antibiotic

Members:
- D02490  Tylosin (USP/INN)
- D09809  Tylosin acetate isovalerte (JAN)
- D10033  Tylosin tartrate (USP)
